Organism: Homo sapiens
Source: DisGeNet, disease

Members (5):
- GABRD, KCNAB2, PRDM16, RERE, SKI

Category: Chromosome 1p36 Deletion Syndrome